EC 2.4.1.282: 3-O-alpha-D-glucosyl-L-rhamnose phosphorylase (BRENDA)
Reaction: 3-O-alpha-D-glucopyranosyl-L-rhamnopyranose + phosphate = L-rhamnopyranose + beta-D-glucose 1-phosphate
Class: Transferases > Glycosyltransferases > Hexosyltransferases
Synonyms: cphy1019

Nihira, T.; Nakai, H.; Kitaoka, M. 3-O-alpha-D-glucopyranosyl-L-rhamnose posphorylase from Clostridium phytofermentans (2012), Carbohydr. Res., 350, 94-97.
Organisms: Lachnoclostridium phytofermentans, Lachnoclostridium phytofermentans ATCC 700394
Protein: Cphy_1019 (A9KM56) [Lachnoclostridium phytofermentans, Lachnoclostridium phytofermentans ATCC 700394]
Natural substrates and products: 4-O-beta-D-mannopyranosyl-D-glucopyranose + phosphate <=> D-glucose + alpha-D-mannose 1-phosphate (phosphorolysis reaction) [Lachnoclostridium phytofermentans, Lachnoclostridium phytofermentans ATCC 700394]
Substrates and products: 3-O-alpha-D-glucopyranosyl-L-rhamnopyranose + phosphate <=> L-rhamnose + beta-D-glucose 1-phosphate [Lachnoclostridium phytofermentans, Lachnoclostridium phytofermentans ATCC 700394]; L-rhamnose + beta-D-glucose 1-phosphate <=> 3-O-alpha-D-glucopyranosyl-L-rhamnopyranose + phosphate [Lachnoclostridium phytofermentans, Lachnoclostridium phytofermentans ATCC 700394]; The enzyme does not phosphorylyze alpha,alpha-trehalose, kojibiose, nigerose, maltose. In the reverse phosphorolysis reaction the enzyme is specific for L-rhamnose as acceptor and beta-D-glucose 1-phosphate as donor. [Lachnoclostridium phytofermentans, Lachnoclostridium phytofermentans ATCC 700394]
KM: 2.7 mM for L-rhamnose (pH 6.5, 30°C, reverse phosphorolysis reaction, cosubstrate beta-D-glucose 1-phosphate) [Lachnoclostridium phytofermentans]; 9.6 mM for beta-D-glucose 1-phosphate (pH 6.5, 30°C, reverse phosphorolysis reaction) [Lachnoclostridium phytofermentans]
kcat: 1.6 s-1 for L-rhamnose (pH 6.5, 30°C, reverse phosphorolysis reaction, cosubstrate beta-D-glucose 1-phosphate) [Lachnoclostridium phytofermentans]; 2.5 s-1 for beta-D-glucose 1-phosphate (pH 6.5, 30°C, reverse phosphorolysis reaction) [Lachnoclostridium phytofermentans]
Localisation: cytosol [Lachnoclostridium phytofermentans]
Molecular weight: 87990 Da (calculated from amino acid sequence) [Lachnoclostridium phytofermentans]; 88000 Da (SDS-PAGE) [Lachnoclostridium phytofermentans]
pH optimum: 6.5 [Lachnoclostridium phytofermentans]
Temperature optimum: 30 °C [Lachnoclostridium phytofermentans]
pH stability: 6-9 [Lachnoclostridium phytofermentans]
Thermal stability: 30 °C (stable up to) [Lachnoclostridium phytofermentans]
Cloning: expression in Escherichia coli [Lachnoclostridium phytofermentans]
Names used: cphy1019 [Lachnoclostridium phytofermentans]